Relations of Homo sapiens PDE8B in Comparative Toxicogenomics Database, through Pathway Commons
Gene-to-gene relations here were derived automatically, often by joining two papers through a shared chemical. They need not mean that one gene acts on the other.

PDE8B controls consumption of 3',5'-cyclic AMP [PMID 9784418, 12681444].
PDE8B has its expression controlled by INS [PMID 28628672].
PDE8B is affected by 2,3,7,8-tetrachlorodibenzodioxine [PMID 20106945, 26159488]; 3-isobutyl-1-methyl-7H-xanthine [PMID 28628672]; N(alpha)-methyl-L-tryptophan [PMID 31054353]; O-methyleugenol [PMID 32234424]; aflatoxin B1 [PMID 20106945, 30157460, 32234424]; benzo[a]pyrene [PMID 20106945, 21569818, 27901495]; benzo[a]pyrene diol epoxide I [PMID 19150397, 20018196]; benzo[e]pyrene [PMID 30157460]; bisphenol A [PMID 31601247]; butanal [PMID 26079696]; cyclosporin A [PMID 20106945]; dexamethasone [PMID 25047013, 28628672]; dipyridamole [PMID 9784418, 12681444]; endosulfan [PMID 26159488]; indometacin [PMID 28628672]; methapyrilene [PMID 30157460]; nickel atom [PMID 24768652, 25583101]; paracetamol [PMID 29067470]; roflumilast [PMID 15901792]; sildenafil citrate [PMID 12681444]; silicon dioxide [PMID 23806026, 25351596, 25895662]; sulforaphane [PMID 30529165, 31838189]; tunicamycin [PMID 22378314]; valproic acid [PMID 25979313, 28001369, 29154799].